Text mining of the figure suggests these Homo sapiens genes: EGF, EGFR, PTEN, PDK1, PDK2, MTOR, BAD

Caption: PI3K/Akt signaling pathway and glucose metabolism (glycolysis, glucose uptake, nitric oxide glucose synthase, apoptosis and cell survival).
Paper: PI3K/Akt signaling transduction pathway, erythropoiesis and glycolysis in hypoxia. Youbang Xie, et al. Mol Med Rep. 2019 Feb;19(2):783-791. PMC6323245, Figure 2
Pathway figure: PI3K/Akt signaling pathway and glucose metabolism (glycolysis, glucose uptake, nitric oxide glucose synthase, apoptosis and cell survival)
